Reaction: Undecaprenyl-diphospho-N-acetylglucosamine-N-acetylmannosamine (MNXM1094418) + UDP (MNXM1102128) = UDP-N-acetyl-alpha-D-mannosamine (MNXM1101258) + Undecaprenyl diphospho N-acetyl-glucosamine (MNXM1363753)
Not balanced or not checked.
Compounds:
- Undecaprenyl-diphospho-N-acetylglucosamine-N-acetylmannosamine (MNXM1094418; biggM:unagam)
- UDP (MNXM1102128; chebi:58223), C9H11N2O12P2, charge -3, SMILES O=C1C=CN([C@@H]2O[C@H](COP(=O)([O-])OP(=O)([O-])[O-])[C@@H](O)[C@H]2O)C(=O)N1
- UDP-N-acetyl-alpha-D-mannosamine (MNXM1101258; chebi:68623), C17H25N3O17P2, charge -2, SMILES CC(=O)N[C@@H]1[C@@H](OP(=O)([O-])OP(=O)([O-])OC[C@H]2O[C@@H](N3C=CC(=O)NC3=O)[C@H](O)[C@@H]2O)O[C@H](CO)[C@@H](O)[C@@H]1O
- Undecaprenyl diphospho N-acetyl-glucosamine (MNXM1363753; biggM:unaga), C63H103NO12P2, charge -2, SMILES CC(=O)NC1C(OP(=O)([O-])OP(=O)([O-])OCC=C(C)CCC=C(C)CCC=C(C)CCC=C(C)CCC=C(C)CCC=C(C)CCC=C(C)CCC=C(C)CCC=C(C)CCC=C(C)CCC=C(C)C)OC(CO)C(O)C1O

The same reaction in each source database:
- BiGG: H+ + UDP C9H11N2O12P2 + Undecaprenyl-diphospho-N-acetylglucosamine-N-acetylmannosamine = UDP-N-acetyl-D-mannosamine + Undecaprenyl diphospho N-acetyl-glucosamine

Names: UDP-N-acetyl-D-mannosamine transferase

Source identifiers: BiGG ACMAMT
MetaNetX MNXR154215
